Organism: Bacillus subtilis 168
Source: SubtiWiki

Genes in order:
1. tmk (BSU_00280): thymidylate kinase
2. darA (BSU_00290): c-di-AMP-binding PII-like protein
3. yaaR (BSU_00300): unknown
4. holB (BSU_00310): DNA polymerase III (delta subunit)
5. yaaT
6. yabA (BSU_00330): negative regulator of replication initiation
7. yabB
8. yazA (BSU_00350): unknown
9. yabC (BSU_00360): 16S rRNA methyltransferase

Operon: tmk to yabC operon
